[125I]amylin
Type: peptide

Targets:
1. AMY1 receptor [CALCR|RAMP1] (agonist, full agonist; pKd 9.0-10.0; human)
2. AMY2 receptor [CALCR|RAMP2] (agonist, full agonist; pKd 9.0-10.0; human)
3. AMY3 receptor [CALCR|RAMP3] (agonist, full agonist; pKd 9.0-10.0; human)